Pathway figure: ABA biosynthesis pathway, inhibitors and intracellular compartmentalization in higher plants
Paper: Seed dormancy and ABA signaling. María del Carmen Rodríguez-Gacio, et al. Plant Signal Behav. 2009 Nov;4(11):1035-1048. PMC2819511, F1

Caption: ABA biosynthesis pathway, inhibitors and intracellular compartmentalization in higher plants. AbM, abamine; DMAPP, dimethylallyl di-P; DNC, diniconazole; DPA, dihydrophaseic acid; DXP, 1-deoxy-D-xylulose-5-P; G3P, glyceraldehyde-3-P; GGPP, geranylgeranyl di-P; HMBPP, hydroxymethylbutenyl 4-di-P; IPP, isopentenyl di-P; MVA, mevalonic acid; NDGA, nordihydroguaiaretic acid; PA, phaseic acid; Pyr, piruvate. Involved enzymes: AAO-MoCo, abscisic aldehyde oxidase or MoCo sulfurase; βCH, β-carotene hydroxylase; βCHY and βCRTR, β-ring hydroxylases; εCHY, ε-ring hydroxylase; ABA 8′-hydroxylase (Hordeum vulgare, HvABA8'OH); CRTISO, carotenoid isomerase; βCRTR, β-ring hydrolase; DXPS, DXP synthase; GGPS, geranylgeranyl diphosphate synthase; HDR, HMBPP reductase; βLCY, lycopene β-cyclase; εLCY, lycopene ε-cyclase; NCED, 9-cis-epoxycarotenoid dioxigenase (AtNCED1–9; maize, VP14; tomato, NOT); NXS, neoxanthin synthase; PDS, phytoene desaturase; PSY, phytoene synthase; SDR, member of short-chain dehydrogenases/reductases family; VDE, violoxanthin de-epoxidase; XISO, xanthophyll cis-isomerase (predicted); ZDS, ξ-carotene desaturase; ZEP, zeaxanthin epoxidase.
